Pathway figure: Scheme represents an epigenetic mechanism that abnormal activity of histone H3K9-specific methyltransferase (ESET) leads to synaptic failure and striatal dysfunction in Huntingdon’s disease (HD)
Paper: Epigenetic Mechanisms of Neurodegeneration in Huntington’s Disease. Junghee Lee, et al. Neurotherapeutics. 2013 Oct;10(4):664-676. PMC3805871, F4
Candidate Homo sapiens genes, from OCR of the figure and alias matching: FGFR3, FOXM1, CHRM1, PLCG2, PLCD4, PLCZ1, PLCE1, PLCB4, PLCD1, SETDB1, PLCB3, PLCD3, PLCB1, PLCG1, PLCB2

Caption: A scheme represents an epigenetic mechanism that abnormal activity of histone H3K9-specific methyltransferase (ESET) leads to synaptic failure and striatal dysfunction in Huntingdon’s disease (HD). ESET-induced and H3K9me3-mediated heterochromatin condensation results in the repression of the CHRM1 gene and subsequent reduction of CHRM1 protein in medium spiny neurons (MSNs). Down-regulation of CHRM1 fails to respond to acetylcholine (Ach) from cholinergic interneurons and to transduce the G-protein-coupled intracellular Ca2+-dependent signaling pathway, which affects on the synaptic function of MSNs. Consequently, deregulation of CHRM1-dependent striatal synaptic function contributes to neurodegeneration in HD. This figure is reproduced from []. PLC = phospholipase C; Ins(1,4,5)P3 = inositol 1,4,5-triphosphate; ER = endoplasmic reticulum
